beta-fenchene (cpd23303) in ModelSEED biochemistry

formula C12H20, charge 0, mass 164.0; SMILES C=C1C2CC(C(C)(C)C2)C1(C)C; InChIKey CJJCDFKNRQRNMW-UHFFFAOYSA-N

MetaCyc CPD-12223

Consumed in:
- beta-fenchene => Fenchyl alcohol (rxn21597)
- 2 O2 + beta-fenchene => H2O + CO2 + beta-fenchocamphorone (rxn21599)